Curated chemical-gene interactions, Comparative Toxicogenomics Database
Organism: Rattus norvegicus

Effects on cell and tissue processes:
- the compound results in decreased ATP biosynthetic process, in Hepatocytes, Cells, Cultured (PMID 29655783)

Compound: cabozantinib (MeSH C558660)
